# CitT - Bacillales

Organism: Bacillales
Source: RegPrecise 3
Regulator type: Transcription factor
Regulation mode: activator
Genomes: Bacillus clausii KSM-K16 (1 genes); Oceanobacillus iheyensis HTE831 (3 genes); Bacillus subtilis subsp. subtilis str. 168 (1 genes); Bacillus cereus ATCC 14579 (1 genes); Bacillus halodurans C-125 (1 genes); Bacillus licheniformis DSM 13 (1 genes); Bacillus pumilus SAFR-032 (1 genes); Bacillus amyloliquefaciens FZB42 (1 genes)
Most common sites: TGAACAAAATGAACAAAA, TGGACAAAATAAAAAAAA, TGAACAAAAAGAACAAAA, TGATCAAAAAGAACAAAA, TGAACAAAATAAACAAAA, TGGTCAAAAAGAACAAAA

Regulated gene orthologs, most conserved first:
- citM (Mg(2+) Citrate transporter (TC 2.A.11.1.1)): 6 of 8 genomes (ABC0100, BSU07610, BH0745, BLi00221, BPUM_0710, RBAM_007810)
- tctC (Predicted citrate transport protein TctC): 1 of 8 genomes (OB3249)
- tctA (Predicted citrate transport protein TctB): 1 of 8 genomes (OB3248)
- citH (Ca2+/citrate complex secondary transporter): 1 of 8 genomes (BC0562)

Biological process: Citrate utilization
Effector: Citrate
Regulator family: CitB
